MNXR116620: RXN-10979.c

Reaction: 5-diphospho-1D-myo-inositol 1,2,3,4,6-pentakisphosphate (MNXM1102135) + H(+) (MNXM1) + ATP (MNXM3) = ADP (MNXM40333) + 3,5-bis(diphospho)-1D-myo-inositol 1,2,4,6-tetrakisphosphate (MNXM8094)
Mass and charge balanced.
Compounds:
- 5-diphospho-1D-myo-inositol 1,2,3,4,6-pentakisphosphate (MNXM1102135; chebi:58628), C6H6O27P7, charge -13, SMILES O=P([O-])([O-])O[C@H]1[C@@H](OP(=O)([O-])[O-])[C@H](OP(=O)([O-])[O-])[C@@H](OP(=O)([O-])OP(=O)([O-])[O-])[C@H](OP(=O)([O-])[O-])[C@H]1OP(=O)([O-])[O-]
- H(+) (MNXM1; mnx:PROTON), H, charge 1, SMILES [H+]
- ATP (MNXM3; chebi:30616), C10H12N5O13P3, charge -4, SMILES NC1=NC=NC2=C1N=CN2[C@@H]1O[C@H](COP(=O)([O-])OP(=O)([O-])OP(=O)([O-])[O-])[C@@H](O)[C@H]1O
- ADP (MNXM40333; chebi:456216), C10H12N5O10P2, charge -3, SMILES NC1=NC=NC2=C1N=CN2[C@@H]1O[C@H](COP(=O)([O-])OP(=O)([O-])[O-])[C@@H](O)[C@H]1O
- 3,5-bis(diphospho)-1D-myo-inositol 1,2,4,6-tetrakisphosphate (MNXM8094; chebi:140372), C6H7O30P8, charge -13, SMILES O=P([O-])([O-])O[C@H]1[C@H](OP(=O)([O-])[O-])[C@@H](OP(=O)([O-])OP(=O)([O-])[O-])[C@H](OP(=O)([O-])[O-])[C@@H](OP(=O)([O-])OP(=O)([O-])O)[C@H]1OP(=O)([O-])[O-]
EC numbers: 2.7.4.24 (diphosphoinositol-pentakisphosphate 1-kinase)

The same reaction in each source database:
- ModelSEED rxn21279 (RXN-10979.c): ATP + 5-PP-InsP5 = ADP + 3,5-bisdiphosphoinositol-1D-myo-inositol (2,3,4,6)tetrakisphosphate
